Organism: Aspergillus nidulans (strain FGSC A4 / ATCC 38163 / CBS 112.46 / NRRL 194 / M139) (Emericella nidulans)

Member: Dol-P-Glc:Glc(2)Man(9)GlcNAc(2)-PP-Dol alpha-1,2-glucosyltransferase, gene alg10, UniProt Q5B0M8, EC 2.4.1.256
  an alpha-D-Glc-(1->3)-alpha-D-Glc-(1->3)-alpha-D-Man-(1->2)-alpha-D-Man-(1->2)-alpha-D-Man-(1->3)-[alpha-D-Man-(1->2)-alpha-D-Man-(1->3)-[alpha-D-Man-(1->2)-alpha-D-Man-(1->6)]-alpha-D-Man-(1->6)]-beta-D-Man-(1->4)-beta-D-GlcNAc-(1->4)-alpha-D-GlcNAc-diphospho-di-trans,poly-cis-dolichol + a di-trans,poly-cis-dolichyl beta-D-glucosyl phosphate => a alpha-D-Glc-(1->2)-alpha-D-Glc-(1->3)-alpha-D-Glc-(1->3)-alpha-D-Man-(1->2)-alpha-D-Man-(1->2)-alpha-D-Man-(1->3)-[alpha-D-Man-(1->2)-alpha-D-Man-(1->3)-[alpha-D-Man-(1->2)-alpha-D-Man-(1->6)]-alpha-D-Man-(1->6)]-beta-D-Man-(1->4)-beta-D-GlcNAc-(1->4)-alpha-D-GlcNAc-diphospho-di-trans,poly-cis-dolichol + a di-trans,poly-cis-dolichyl phosphate + H(+) [RHEA:29543]
  Location: Endoplasmic reticulum membrane; Multi-pass membrane protein
  Function: Dol-P-Glc:Glc(2)Man(9)GlcNAc(2)-PP-Dol alpha-1,2-glucosyltransferase that operates in the biosynthetic pathway of dolichol-linked oligosaccharides, the glycan precursors employed in protein asparagine (N)-glycosylation. The assembly of dolichol-linked oligosaccharides begins on the cytosolic side of the endoplasmic reticulum membrane and finishes in its lumen. The sequential addition of sugars to dolichol pyrophosphate produces dolichol-linked oligosaccharides containing fourteen sugars, including two GlcNAcs, nine mannoses and three glucoses. Once assembled, the oligosaccharide is transferred from the lipid to nascent proteins by oligosaccharyltransferases. In the lumen of the endoplasmic reticulum, adds the third and last glucose residue from dolichyl phosphate glucose (Dol-P-Glc) onto the lipid-linked oligosaccharide intermediate Glc(2)Man(9)GlcNAc(2)-PP-Dol to produce Glc(3)Man(9)GlcNAc(2)-PP-Dol.
  Evidence for the pathway: by similarity
Member: Dolichyl pyrophosphate Glc1Man9GlcNAc2 alpha-1,3-glucosyltransferase, gene alg8, UniProt Q5AWM9, EC 2.4.1.265
  an alpha-D-Glc-(1->3)-alpha-D-Man-(1->2)-alpha-D-Man-(1->2)-alpha-D-Man-(1->3)-[alpha-D-Man-(1->2)-alpha-D-Man-(1->3)-[alpha-D-Man-(1->2)-alpha-D-Man-(1->6)]-alpha-D-Man-(1->6)]-beta-D-Man-(1->4)-beta-D-GlcNAc-(1->4)-alpha-D-GlcNAc-diphospho-di-trans,poly-cis-dolichol + a di-trans,poly-cis-dolichyl beta-D-glucosyl phosphate => an alpha-D-Glc-(1->3)-alpha-D-Glc-(1->3)-alpha-D-Man-(1->2)-alpha-D-Man-(1->2)-alpha-D-Man-(1->3)-[alpha-D-Man-(1->2)-alpha-D-Man-(1->3)-[alpha-D-Man-(1->2)-alpha-D-Man-(1->6)]-alpha-D-Man-(1->6)]-beta-D-Man-(1->4)-beta-D-GlcNAc-(1->4)-alpha-D-GlcNAc-diphospho-di-trans,poly-cis-dolichol + a di-trans,poly-cis-dolichyl phosphate + H(+) [RHEA:31307]
  Location: Endoplasmic reticulum membrane; Multi-pass membrane protein
  Evidence for the pathway: by similarity
Member: Mannosyl-oligosaccharide alpha-1,2-mannosidase 1B, gene mns1B, UniProt Q5BF93, EC 3.2.1.113
  N(4)-(alpha-D-Man-(1->2)-alpha-D-Man-(1->2)-alpha-D-Man-(1->3)-[alpha-D-Man-(1->2)-alpha-D-Man-(1->3)-[alpha-D-Man-(1->2)-alpha-D-Man-(1->6)]-alpha-D-Man-(1->6)]-beta-D-Man-(1->4)-beta-D-GlcNAc-(1->4)-beta-D-GlcNAc)-L-asparaginyl-[protein] (N-glucan mannose isomer 9A1,2,3B1,2,3) + 4 H2O = N(4)-(alpha-D-Man-(1->3)-[alpha-D-Man-(1->3)-[alpha-D-Man-(1->6)]-alpha-D-Man-(1->6)]-beta-D-Man-(1->4)-beta-D-GlcNAc-(1->4)-beta-D-GlcNAc)-L-asparaginyl-[protein] (N-glucan mannose isomer 5A1,2) + 4 beta-D-mannose [RHEA:56008]
  N(4)-(alpha-D-Man-(1->2)-alpha-D-Man-(1->2)-alpha-D-Man-(1->3)-[alpha-D-Man-(1->3)-[alpha-D-Man-(1->2)-alpha-D-Man-(1->6)]-alpha-D-Man-(1->6)]-beta-D-Man-(1->4)-beta-D-GlcNAc-(1->4)-beta-D-GlcNAc)-L-asparaginyl-[protein] (N-glucan mannose isomer 8A1,2,3B1,3) + 3 H2O = N(4)-(alpha-D-Man-(1->3)-[alpha-D-Man-(1->3)-[alpha-D-Man-(1->6)]-alpha-D-Man-(1->6)]-beta-D-Man-(1->4)-beta-D-GlcNAc-(1->4)-beta-D-GlcNAc)-L-asparaginyl-[protein] (N-glucan mannose isomer 5A1,2) + 3 beta-D-mannose [RHEA:56028]
  Cofactors: Ca(2+), Mg(2+)
  Location: Cytoplasmic vesicle lumen
  Evidence for the pathway: by similarity

Pathway: protein glycosylation (protein modification) in Aspergillus nidulans (strain FGSC A4 / ATCC 38163 / CBS 112.46 / NRRL 194 / M139) (Emericella nidulans).
